Type: protein
Organism: Homo sapiens

Curated causal relations that act on it:
ADCYAP1R1 (Pituitary adenylate cyclase-activating polypeptide type I receptor) up-regulates the activity of [this protein] by binding.
  Evidence (PMID 37742189; Homo sapiens, HEK-293A cell; Subtype(s): Gq; Source: Martemyanov; Cell line: HEK293T (Martemyanov); % of 1' G protein subtype (GproteinDb merged): 19%): Here, we quantitatively measure the enzymatic activity of GPCRs in living cells and reveal the G protein selectivity of 124 GPCRs with the exact rank order of their G protein preference. Using this information, we establish a classification of GPCRs by functional selectivity, discover the existence of a G12/13-coupled receptor, G15-coupled receptors, and a variety of subclasses for Gi/o-, Gq-, and Gs-coupled receptors, culminating in development of the predictive algorithm of G protein selectivity.

ADORA2A (Adenosine receptor A2a) up-regulates the activity of [this protein] by binding.
  Evidence (PMID 31160049; Homo sapiens; GPCR-Ga dataset): Here we systematically quantified ligand-induced interactions between 148 GPCRs and all 11 unique G alpha subunit C-termini. For each receptor, we probed chimeric G alpha subunit activation via a transforming growth factor-alpha (TGF alpha) shedding response in HEK293 cells lacking endogenous Gq/11- and G12/13- signaling.   We defined positive coupling if any member of the subfamily scored LogRAi ≥ -1 and negative coupling if all of the members scored LogRAi < -1 (Figure 3A-B). ROC analysis gives AUC = 0.78 (Figure S4A) when considering high-confidence known coupling data and suggested a threshold of LogRAi ≥ -1.0 for defining true couplings.   The score associated to this interaction has a LogRAi ≥ -1.0.

ADORA2B (Adenosine receptor A2b) up-regulates the activity of [this protein] by binding.
  Evidence (PMID 31160049; Homo sapiens; GPCR-Ga dataset): Here we systematically quantified ligand-induced interactions between 148 GPCRs and all 11 unique G alpha subunit C-termini. For each receptor, we probed chimeric G alpha subunit activation via a transforming growth factor-alpha (TGF alpha) shedding response in HEK293 cells lacking endogenous Gq/11- and G12/13- signaling.   We defined positive coupling if any member of the subfamily scored LogRAi ≥ -1 and negative coupling if all of the members scored LogRAi < -1 (Figure 3A-B). ROC analysis gives AUC = 0.78 (Figure S4A) when considering high-confidence known coupling data and suggested a threshold of LogRAi ≥ -1.0 for defining true couplings.   The score associated to this interaction has a LogRAi ≥ -1.0.

ADRA1A (Alpha-1A adrenergic receptor) up-regulates the activity of [this protein] by binding.
  Evidence (PMID 31160049; Homo sapiens, HEK-293A cell; GPCR-Ga dataset): Here we systematically quantified ligand-induced interactions between 148 GPCRs and all 11 unique G alpha subunit C-termini. For each receptor, we probed chimeric G alpha subunit activation via a transforming growth factor-alpha (TGF alpha) shedding response in HEK293 cells lacking endogenous Gq/11- and G12/13- signaling.   We defined positive coupling if any member of the subfamily scored LogRAi ≥ -1 and negative coupling if all of the members scored LogRAi < -1 (Figure 3A-B). ROC analysis gives AUC = 0.78 (Figure S4A) when considering high-confidence known coupling data and suggested a threshold of LogRAi ≥ -1.0 for defining true couplings.   The score associated to this interaction has a LogRAi ≥ -1.0.
  Evidence (PMID 37742189; Homo sapiens, HEK-293A cell; Subtype(s): Gq; Source: Bouvier, Martemyanov; Cell line: HEK293T (Bouvier, Martemyanov); % of 1' G protein subtype (GproteinDb merged): 98%): Here, we quantitatively measure the enzymatic activity of GPCRs in living cells and reveal the G protein selectivity of 124 GPCRs with the exact rank order of their G protein preference. Using this information, we establish a classification of GPCRs by functional selectivity, discover the existence of a G12/13-coupled receptor, G15-coupled receptors, and a variety of subclasses for Gi/o-, Gq-, and Gs-coupled receptors, culminating in development of the predictive algorithm of G protein selectivity.
  Evidence (PMID 35302493; Homo sapiens, HEK-293A cell; Subtype(s): Gq; Source: Bouvier, Martemyanov; Cell line: HEK293T (Bouvier, Martemyanov); % of 1' G protein subtype (GproteinDb merged): 98%): This study describes the development and validation of a genetically encoded ebBRET-based biosensor platform allowing live-cell mapping of GPCR-G protein coupling preferences covering 12 heterotrimeric G proteins. Profiling of 100 therapeutically relevant human GPCRs resulted in 1500 pathway-specific concentration-response curves and revealed a great diversity of coupling profiles ranging from exquisite selectivity to broad promiscuity.In our dataset, which is the first using unmodified GPCRs and Gα proteins (except for Gs), 29% of the receptors coupled to only one family, whereas others displayed more promiscuity by coupling to 2, 3, or 4 families (36%, 25%, and 10%, respectively).

ADRA1B (Alpha-1B adrenergic receptor) up-regulates the activity of [this protein] by binding.
  Evidence (PMID 31160049; Homo sapiens, HEK-293A cell; GPCR-Ga dataset): Here we systematically quantified ligand-induced interactions between 148 GPCRs and all 11 unique G alpha subunit C-termini. For each receptor, we probed chimeric G alpha subunit activation via a transforming growth factor-alpha (TGF alpha) shedding response in HEK293 cells lacking endogenous Gq/11- and G12/13- signaling.   We defined positive coupling if any member of the subfamily scored LogRAi ≥ -1 and negative coupling if all of the members scored LogRAi < -1 (Figure 3A-B). ROC analysis gives AUC = 0.78 (Figure S4A) when considering high-confidence known coupling data and suggested a threshold of LogRAi ≥ -1.0 for defining true couplings.   The score associated to this interaction has a LogRAi ≥ -1.0.
  Evidence (PMID 37742189; Homo sapiens, HEK-293A cell; Subtype(s): Gq; Source: Martemyanov; Cell line: HEK293T (Martemyanov); % of 1' G protein subtype (GproteinDb merged): 88%): Here, we quantitatively measure the enzymatic activity of GPCRs in living cells and reveal the G protein selectivity of 124 GPCRs with the exact rank order of their G protein preference. Using this information, we establish a classification of GPCRs by functional selectivity, discover the existence of a G12/13-coupled receptor, G15-coupled receptors, and a variety of subclasses for Gi/o-, Gq-, and Gs-coupled receptors, culminating in development of the predictive algorithm of G protein selectivity.

ADRA1D (Alpha-1D adrenergic receptor) up-regulates the activity of [this protein] by binding.
  Evidence (PMID 31160049; Homo sapiens, HEK-293A cell; GPCR-Ga dataset): Here we systematically quantified ligand-induced interactions between 148 GPCRs and all 11 unique G alpha subunit C-termini. For each receptor, we probed chimeric G alpha subunit activation via a transforming growth factor-alpha (TGF alpha) shedding response in HEK293 cells lacking endogenous Gq/11- and G12/13- signaling.   We defined positive coupling if any member of the subfamily scored LogRAi ≥ -1 and negative coupling if all of the members scored LogRAi < -1 (Figure 3A-B). ROC analysis gives AUC = 0.78 (Figure S4A) when considering high-confidence known coupling data and suggested a threshold of LogRAi ≥ -1.0 for defining true couplings.   The score associated to this interaction has a LogRAi ≥ -1.0.
  Evidence (PMID 37742189; Homo sapiens, HEK-293A cell; Subtype(s): Gq; Source: Martemyanov; Cell line: HEK293T (Martemyanov); % of 1' G protein subtype (GproteinDb merged): 100%): Here, we quantitatively measure the enzymatic activity of GPCRs in living cells and reveal the G protein selectivity of 124 GPCRs with the exact rank order of their G protein preference. Using this information, we establish a classification of GPCRs by functional selectivity, discover the existence of a G12/13-coupled receptor, G15-coupled receptors, and a variety of subclasses for Gi/o-, Gq-, and Gs-coupled receptors, culminating in development of the predictive algorithm of G protein selectivity.

ADRA2A (Alpha-2A adrenergic receptor) up-regulates the activity of [this protein] by binding.
  Evidence (PMID 35302493; Homo sapiens, HEK-293A cell; Subtype(s): Gq; Source: Bouvier; Cell line: HEK293T (Bouvier); % of 1' G protein subtype (GproteinDb merged): 12%): This study describes the development and validation of a genetically encoded ebBRET-based biosensor platform allowing live-cell mapping of GPCR-G protein coupling preferences covering 12 heterotrimeric G proteins. Profiling of 100 therapeutically relevant human GPCRs resulted in 1500 pathway-specific concentration-response curves and revealed a great diversity of coupling profiles ranging from exquisite selectivity to broad promiscuity.In our dataset, which is the first using unmodified GPCRs and Gα proteins (except for Gs), 29% of the receptors coupled to only one family, whereas others displayed more promiscuity by coupling to 2, 3, or 4 families (36%, 25%, and 10%, respectively).

ADRB1 (Beta-1 adrenergic receptor) up-regulates the activity of [this protein] by binding.
  Evidence (PMID 35302493; Homo sapiens, HEK-293A cell; Subtype(s): Gq; Source: Bouvier; Cell line: HEK293T (Bouvier); % of 1' G protein subtype (GproteinDb merged): 24%): This study describes the development and validation of a genetically encoded ebBRET-based biosensor platform allowing live-cell mapping of GPCR-G protein coupling preferences covering 12 heterotrimeric G proteins. Profiling of 100 therapeutically relevant human GPCRs resulted in 1500 pathway-specific concentration-response curves and revealed a great diversity of coupling profiles ranging from exquisite selectivity to broad promiscuity.In our dataset, which is the first using unmodified GPCRs and Gα proteins (except for Gs), 29% of the receptors coupled to only one family, whereas others displayed more promiscuity by coupling to 2, 3, or 4 families (36%, 25%, and 10%, respectively).

ADRB2 (Beta-2 adrenergic receptor) up-regulates the activity of [this protein] by binding.
  Evidence (PMID 31142646; Homo sapiens, HEK-293A cell; Subtype(s): G13; Source: Lambert; Cell line: HEK293 (Lambert); % of 1' G protein subtype (GproteinDb merged): 100%): Here, we directly assess coupling between 14 representative GPCRs and 16 Gα subunits, including one wild-type Gα subunit from each of the four families and 12 chimeras with exchanged C termini. We use a sensitive bioluminescence resonance energy transfer (BRET) assay that provides control over both ligand and nucleotide binding, and allows direct comparison across G protein families. We find that the Gs- and Gq-coupled receptors we studied are relatively promiscuous and always couple to some extent to Gi1 heterotrimers. In contrast, Gi-coupled receptors are more selective. Our results with Gα subunit chimeras show that the Gα C terminus is important for coupling selectivity, but no more so than the Gα subunit core.
  Evidence (PMID 31160049; Homo sapiens, HEK-293A cell; GPCR-Ga dataset): Here we systematically quantified ligand-induced interactions between 148 GPCRs and all 11 unique G alpha subunit C-termini. For each receptor, we probed chimeric G alpha subunit activation via a transforming growth factor-alpha (TGF alpha) shedding response in HEK293 cells lacking endogenous Gq/11- and G12/13- signaling.   We defined positive coupling if any member of the subfamily scored LogRAi ≥ -1 and negative coupling if all of the members scored LogRAi < -1 (Figure 3A-B). ROC analysis gives AUC = 0.78 (Figure S4A) when considering high-confidence known coupling data and suggested a threshold of LogRAi ≥ -1.0 for defining true couplings.   The score associated to this interaction has a LogRAi ≥ -1.0.

AGTR1 (Type-1 angiotensin II receptor) up-regulates [this protein] by binding.
  Evidence (PMID 11313903; Homo sapiens): These neuropeptide gpcrs are coupled to the activation of phospholipase c, and therefore to calcium ele- vation and protein kinase c (pkc) activation, through g proteins of the alfaq family.

AGTR1 (Type-1 angiotensin II receptor) up-regulates the activity of [this protein] by binding.
  Evidence (PMID 31142646; Homo sapiens, HEK-293A cell; Subtype(s): Gq; Source: Lambert; Cell line: HEK293 (Lambert); % of 1' G protein subtype (GproteinDb merged): 4%): Here, we directly assess coupling between 14 representative GPCRs and 16 Gα subunits, including one wild-type Gα subunit from each of the four families and 12 chimeras with exchanged C termini. We use a sensitive bioluminescence resonance energy transfer (BRET) assay that provides control over both ligand and nucleotide binding, and allows direct comparison across G protein families. We find that the Gs- and Gq-coupled receptors we studied are relatively promiscuous and always couple to some extent to Gi1 heterotrimers. In contrast, Gi-coupled receptors are more selective. Our results with Gα subunit chimeras show that the Gα C terminus is important for coupling selectivity, but no more so than the Gα subunit core.
  Evidence (PMID 35302493; Homo sapiens, HEK-293A cell; Subtype(s): Gq; Source: Bouvier, Lambert; Cell line: HEK293T (Bouvier); HEK293 (Lambert); % of 1' G protein subtype (GproteinDb merged): 66%): This study describes the development and validation of a genetically encoded ebBRET-based biosensor platform allowing live-cell mapping of GPCR-G protein coupling preferences covering 12 heterotrimeric G proteins. Profiling of 100 therapeutically relevant human GPCRs resulted in 1500 pathway-specific concentration-response curves and revealed a great diversity of coupling profiles ranging from exquisite selectivity to broad promiscuity.In our dataset, which is the first using unmodified GPCRs and Gα proteins (except for Gs), 29% of the receptors coupled to only one family, whereas others displayed more promiscuity by coupling to 2, 3, or 4 families (36%, 25%, and 10%, respectively).
  Evidence (PMID 31160049; Homo sapiens, HEK-293A cell; GPCR-Ga dataset): Here we systematically quantified ligand-induced interactions between 148 GPCRs and all 11 unique G alpha subunit C-termini. For each receptor, we probed chimeric G alpha subunit activation via a transforming growth factor-alpha (TGF alpha) shedding response in HEK293 cells lacking endogenous Gq/11- and G12/13- signaling.   We defined positive coupling if any member of the subfamily scored LogRAi ≥ -1 and negative coupling if all of the members scored LogRAi < -1 (Figure 3A-B). ROC analysis gives AUC = 0.78 (Figure S4A) when considering high-confidence known coupling data and suggested a threshold of LogRAi ≥ -1.0 for defining true couplings.   The score associated to this interaction has a LogRAi ≥ -1.0.

AGTR2 (Type-2 angiotensin II receptor) up-regulates [this protein] by binding.
  Evidence (PMID 11313903; Homo sapiens, prostate gland cancer cell, lung cancer cell): These neuropeptide gpcrs are coupled to the activation of phospholipase c, and therefore to calcium ele- vation and protein kinase c (pkc) activation, through g proteins of the alfaq family

AVPR1A (Vasopressin V1a receptor) up-regulates the activity of [this protein] by binding.
  Evidence (PMID 37742189; Homo sapiens, HEK-293A cell; Subtype(s): Gq; Source: Bouvier, Martemyanov; Cell line: HEK293T (Bouvier, Martemyanov); % of 1' G protein subtype (GproteinDb merged): 99%): Here, we quantitatively measure the enzymatic activity of GPCRs in living cells and reveal the G protein selectivity of 124 GPCRs with the exact rank order of their G protein preference. Using this information, we establish a classification of GPCRs by functional selectivity, discover the existence of a G12/13-coupled receptor, G15-coupled receptors, and a variety of subclasses for Gi/o-, Gq-, and Gs-coupled receptors, culminating in development of the predictive algorithm of G protein selectivity.
  Evidence (PMID 35302493; Homo sapiens, HEK-293A cell; Subtype(s): Gq; Source: Bouvier, Martemyanov; Cell line: HEK293T (Bouvier, Martemyanov); % of 1' G protein subtype (GproteinDb merged): 99%): This study describes the development and validation of a genetically encoded ebBRET-based biosensor platform allowing live-cell mapping of GPCR-G protein coupling preferences covering 12 heterotrimeric G proteins. Profiling of 100 therapeutically relevant human GPCRs resulted in 1500 pathway-specific concentration-response curves and revealed a great diversity of coupling profiles ranging from exquisite selectivity to broad promiscuity.In our dataset, which is the first using unmodified GPCRs and Gα proteins (except for Gs), 29% of the receptors coupled to only one family, whereas others displayed more promiscuity by coupling to 2, 3, or 4 families (36%, 25%, and 10%, respectively).
  Evidence (PMID 31160049; Homo sapiens, HEK-293A cell; GPCR-Ga dataset): Here we systematically quantified ligand-induced interactions between 148 GPCRs and all 11 unique G alpha subunit C-termini. For each receptor, we probed chimeric G alpha subunit activation via a transforming growth factor-alpha (TGF alpha) shedding response in HEK293 cells lacking endogenous Gq/11- and G12/13- signaling.   We defined positive coupling if any member of the subfamily scored LogRAi ≥ -1 and negative coupling if all of the members scored LogRAi < -1 (Figure 3A-B). ROC analysis gives AUC = 0.78 (Figure S4A) when considering high-confidence known coupling data and suggested a threshold of LogRAi ≥ -1.0 for defining true couplings.   The score associated to this interaction has a LogRAi ≥ -1.0.

AVPR1B (Vasopressin V1b receptor) up-regulates the activity of [this protein] by binding.
  Evidence (PMID 37742189; Homo sapiens, HEK-293A cell; Subtype(s): Gq; Source: Martemyanov; Cell line: HEK293T (Martemyanov); % of 1' G protein subtype (GproteinDb merged): 100%): Here, we quantitatively measure the enzymatic activity of GPCRs in living cells and reveal the G protein selectivity of 124 GPCRs with the exact rank order of their G protein preference. Using this information, we establish a classification of GPCRs by functional selectivity, discover the existence of a G12/13-coupled receptor, G15-coupled receptors, and a variety of subclasses for Gi/o-, Gq-, and Gs-coupled receptors, culminating in development of the predictive algorithm of G protein selectivity.
  Evidence (PMID 31160049; Homo sapiens, HEK-293A cell; GPCR-Ga dataset): Here we systematically quantified ligand-induced interactions between 148 GPCRs and all 11 unique G alpha subunit C-termini. For each receptor, we probed chimeric G alpha subunit activation via a transforming growth factor-alpha (TGF alpha) shedding response in HEK293 cells lacking endogenous Gq/11- and G12/13- signaling.   We defined positive coupling if any member of the subfamily scored LogRAi ≥ -1 and negative coupling if all of the members scored LogRAi < -1 (Figure 3A-B). ROC analysis gives AUC = 0.78 (Figure S4A) when considering high-confidence known coupling data and suggested a threshold of LogRAi ≥ -1.0 for defining true couplings.   The score associated to this interaction has a LogRAi ≥ -1.0.

AVPR2 (Vasopressin V2 receptor) up-regulates the activity of [this protein] by binding.
  Evidence (PMID 31142646; Homo sapiens, HEK-293A cell; Subtype(s): Gq; Source: Lambert; Cell line: HEK293 (Lambert); % of 1' G protein subtype (GproteinDb merged): 2%): Here, we directly assess coupling between 14 representative GPCRs and 16 Gα subunits, including one wild-type Gα subunit from each of the four families and 12 chimeras with exchanged C termini. We use a sensitive bioluminescence resonance energy transfer (BRET) assay that provides control over both ligand and nucleotide binding, and allows direct comparison across G protein families. We find that the Gs- and Gq-coupled receptors we studied are relatively promiscuous and always couple to some extent to Gi1 heterotrimers. In contrast, Gi-coupled receptors are more selective. Our results with Gα subunit chimeras show that the Gα C terminus is important for coupling selectivity, but no more so than the Gα subunit core.
  Evidence (PMID 37742189; Homo sapiens, HEK-293A cell; Subtype(s): Gq; Source: Bouvier, Lambert, Martemyanov; Cell line: HEK293T (Bouvier, Martemyanov); HEK293 (Lambert); % of 1' G protein subtype (GproteinDb merged): 28%): Here, we quantitatively measure the enzymatic activity of GPCRs in living cells and reveal the G protein selectivity of 124 GPCRs with the exact rank order of their G protein preference. Using this information, we establish a classification of GPCRs by functional selectivity, discover the existence of a G12/13-coupled receptor, G15-coupled receptors, and a variety of subclasses for Gi/o-, Gq-, and Gs-coupled receptors, culminating in development of the predictive algorithm of G protein selectivity.

BDKRB1 (B1 bradykinin receptor) up-regulates the activity of [this protein] by binding.
  Evidence (PMID 35302493; Homo sapiens, HEK-293A cell; Subtype(s): Gq; Source: Bouvier; Cell line: HEK293T (Bouvier); % of 1' G protein subtype (GproteinDb merged): 95%): This study describes the development and validation of a genetically encoded ebBRET-based biosensor platform allowing live-cell mapping of GPCR-G protein coupling preferences covering 12 heterotrimeric G proteins. Profiling of 100 therapeutically relevant human GPCRs resulted in 1500 pathway-specific concentration-response curves and revealed a great diversity of coupling profiles ranging from exquisite selectivity to broad promiscuity.In our dataset, which is the first using unmodified GPCRs and Gα proteins (except for Gs), 29% of the receptors coupled to only one family, whereas others displayed more promiscuity by coupling to 2, 3, or 4 families (36%, 25%, and 10%, respectively).
  Evidence (PMID 31160049; Homo sapiens, HEK-293A cell; GPCR-Ga dataset): Here we systematically quantified ligand-induced interactions between 148 GPCRs and all 11 unique G alpha subunit C-termini. For each receptor, we probed chimeric G alpha subunit activation via a transforming growth factor-alpha (TGF alpha) shedding response in HEK293 cells lacking endogenous Gq/11- and G12/13- signaling.   We defined positive coupling if any member of the subfamily scored LogRAi ≥ -1 and negative coupling if all of the members scored LogRAi < -1 (Figure 3A-B). ROC analysis gives AUC = 0.78 (Figure S4A) when considering high-confidence known coupling data and suggested a threshold of LogRAi ≥ -1.0 for defining true couplings.   The score associated to this interaction has a LogRAi ≥ -1.0.

BDKRB2 (B2 bradykinin receptor) up-regulates the activity of [this protein] by binding.
  Evidence (PMID 31160049; Homo sapiens, HEK-293A cell; GPCR-Ga dataset): Here we systematically quantified ligand-induced interactions between 148 GPCRs and all 11 unique G alpha subunit C-termini. For each receptor, we probed chimeric G alpha subunit activation via a transforming growth factor-alpha (TGF alpha) shedding response in HEK293 cells lacking endogenous Gq/11- and G12/13- signaling.   We defined positive coupling if any member of the subfamily scored LogRAi ≥ -1 and negative coupling if all of the members scored LogRAi < -1 (Figure 3A-B). ROC analysis gives AUC = 0.78 (Figure S4A) when considering high-confidence known coupling data and suggested a threshold of LogRAi ≥ -1.0 for defining true couplings.   The score associated to this interaction has a LogRAi ≥ -1.0.
  Evidence (PMID 37742189; Homo sapiens, HEK-293A cell; Subtype(s): Gq; Source: Bouvier, Martemyanov; Cell line: HEK293T (Bouvier, Martemyanov); % of 1' G protein subtype (GproteinDb merged): 100%): Here, we quantitatively measure the enzymatic activity of GPCRs in living cells and reveal the G protein selectivity of 124 GPCRs with the exact rank order of their G protein preference. Using this information, we establish a classification of GPCRs by functional selectivity, discover the existence of a G12/13-coupled receptor, G15-coupled receptors, and a variety of subclasses for Gi/o-, Gq-, and Gs-coupled receptors, culminating in development of the predictive algorithm of G protein selectivity.
  Evidence (PMID 35302493; Homo sapiens, HEK-293A cell; Subtype(s): Gq; Source: Bouvier, Martemyanov; Cell line: HEK293T (Bouvier, Martemyanov); % of 1' G protein subtype (GproteinDb merged): 100%): This study describes the development and validation of a genetically encoded ebBRET-based biosensor platform allowing live-cell mapping of GPCR-G protein coupling preferences covering 12 heterotrimeric G proteins. Profiling of 100 therapeutically relevant human GPCRs resulted in 1500 pathway-specific concentration-response curves and revealed a great diversity of coupling profiles ranging from exquisite selectivity to broad promiscuity.In our dataset, which is the first using unmodified GPCRs and Gα proteins (except for Gs), 29% of the receptors coupled to only one family, whereas others displayed more promiscuity by coupling to 2, 3, or 4 families (36%, 25%, and 10%, respectively).

BRS3 (Bombesin receptor subtype-3) up-regulates the activity of [this protein] by binding.
  Evidence (PMID 37742189; Homo sapiens, HEK-293A cell; Subtype(s): Gq; Source: Martemyanov; Cell line: HEK293T (Martemyanov); % of 1' G protein subtype (GproteinDb merged): 100%): Here, we quantitatively measure the enzymatic activity of GPCRs in living cells and reveal the G protein selectivity of 124 GPCRs with the exact rank order of their G protein preference. Using this information, we establish a classification of GPCRs by functional selectivity, discover the existence of a G12/13-coupled receptor, G15-coupled receptors, and a variety of subclasses for Gi/o-, Gq-, and Gs-coupled receptors, culminating in development of the predictive algorithm of G protein selectivity.

CALCR (Calcitonin receptor) up-regulates the activity of [this protein] by binding.
  Evidence (PMID 35302493; Homo sapiens, HEK-293A cell; Subtype(s): Gq; Source: Bouvier; Cell line: HEK293T (Bouvier); % of 1' G protein subtype (GproteinDb merged): 34%): This study describes the development and validation of a genetically encoded ebBRET-based biosensor platform allowing live-cell mapping of GPCR-G protein coupling preferences covering 12 heterotrimeric G proteins. Profiling of 100 therapeutically relevant human GPCRs resulted in 1500 pathway-specific concentration-response curves and revealed a great diversity of coupling profiles ranging from exquisite selectivity to broad promiscuity.In our dataset, which is the first using unmodified GPCRs and Gα proteins (except for Gs), 29% of the receptors coupled to only one family, whereas others displayed more promiscuity by coupling to 2, 3, or 4 families (36%, 25%, and 10%, respectively).

CCKAR (Cholecystokinin receptor type A) up-regulates the activity of [this protein] by binding.
  Evidence (PMID 37742189; Homo sapiens, HEK-293A cell; Subtype(s): Gq; Source: Bouvier, Martemyanov; Cell line: HEK293T (Bouvier, Martemyanov); % of 1' G protein subtype (GproteinDb merged): 98%): Here, we quantitatively measure the enzymatic activity of GPCRs in living cells and reveal the G protein selectivity of 124 GPCRs with the exact rank order of their G protein preference. Using this information, we establish a classification of GPCRs by functional selectivity, discover the existence of a G12/13-coupled receptor, G15-coupled receptors, and a variety of subclasses for Gi/o-, Gq-, and Gs-coupled receptors, culminating in development of the predictive algorithm of G protein selectivity.
  Evidence (PMID 35302493; Homo sapiens, HEK-293A cell; Subtype(s): Gq; Source: Bouvier, Martemyanov; Cell line: HEK293T (Bouvier, Martemyanov); % of 1' G protein subtype (GproteinDb merged): 98%): This study describes the development and validation of a genetically encoded ebBRET-based biosensor platform allowing live-cell mapping of GPCR-G protein coupling preferences covering 12 heterotrimeric G proteins. Profiling of 100 therapeutically relevant human GPCRs resulted in 1500 pathway-specific concentration-response curves and revealed a great diversity of coupling profiles ranging from exquisite selectivity to broad promiscuity.In our dataset, which is the first using unmodified GPCRs and Gα proteins (except for Gs), 29% of the receptors coupled to only one family, whereas others displayed more promiscuity by coupling to 2, 3, or 4 families (36%, 25%, and 10%, respectively).
  Evidence (PMID 31160049; Homo sapiens, HEK-293A cell; GPCR-Ga dataset): Here we systematically quantified ligand-induced interactions between 148 GPCRs and all 11 unique G alpha subunit C-termini. For each receptor, we probed chimeric G alpha subunit activation via a transforming growth factor-alpha (TGF alpha) shedding response in HEK293 cells lacking endogenous Gq/11- and G12/13- signaling.   We defined positive coupling if any member of the subfamily scored LogRAi ≥ -1 and negative coupling if all of the members scored LogRAi < -1 (Figure 3A-B). ROC analysis gives AUC = 0.78 (Figure S4A) when considering high-confidence known coupling data and suggested a threshold of LogRAi ≥ -1.0 for defining true couplings.   The score associated to this interaction has a LogRAi ≥ -1.0.

CCKAR (Cholecystokinin receptor type A) up-regulates [this protein] by binding.
  Evidence (PMID 11313903; Homo sapiens, prostate gland cancer cell, lung cancer cell): These neuropeptides, including gastrin-releasing peptide, neuromedin b, neurotensin, gastrin, cholecystokinin and arginine vasopressin bind seven transmembrane-spanning receptors that couple to heterotrimeric g proteins. Studies with human small cell lung cancer (sclc) cells support a requirement for balanced signaling through g(q) and g(12/13) proteins leading to intracellular ca2+ mobilization, pkc activation and regulation of the erk and jnk map kinase pathways.

CCKBR (Gastrin/cholecystokinin type B receptor) up-regulates the activity of [this protein] by binding.
  Evidence (PMID 31160049; Homo sapiens, HEK-293A cell; GPCR-Ga dataset): Here we systematically quantified ligand-induced interactions between 148 GPCRs and all 11 unique G alpha subunit C-termini. For each receptor, we probed chimeric G alpha subunit activation via a transforming growth factor-alpha (TGF alpha) shedding response in HEK293 cells lacking endogenous Gq/11- and G12/13- signaling.   We defined positive coupling if any member of the subfamily scored LogRAi ≥ -1 and negative coupling if all of the members scored LogRAi < -1 (Figure 3A-B). ROC analysis gives AUC = 0.78 (Figure S4A) when considering high-confidence known coupling data and suggested a threshold of LogRAi ≥ -1.0 for defining true couplings.   The score associated to this interaction has a LogRAi ≥ -1.0.
  Evidence (PMID 37742189; Homo sapiens, HEK-293A cell; Subtype(s): Gq; Source: Martemyanov; Cell line: HEK293T (Martemyanov); % of 1' G protein subtype (GproteinDb merged): 100%): Here, we quantitatively measure the enzymatic activity of GPCRs in living cells and reveal the G protein selectivity of 124 GPCRs with the exact rank order of their G protein preference. Using this information, we establish a classification of GPCRs by functional selectivity, discover the existence of a G12/13-coupled receptor, G15-coupled receptors, and a variety of subclasses for Gi/o-, Gq-, and Gs-coupled receptors, culminating in development of the predictive algorithm of G protein selectivity.

CHRM1 (Muscarinic acetylcholine receptor M1) up-regulates the activity of [this protein] by binding.
  Evidence (PMID 31160049; Homo sapiens, HEK-293A cell; GPCR-Ga dataset): Here we systematically quantified ligand-induced interactions between 148 GPCRs and all 11 unique G alpha subunit C-termini. For each receptor, we probed chimeric G alpha subunit activation via a transforming growth factor-alpha (TGF alpha) shedding response in HEK293 cells lacking endogenous Gq/11- and G12/13- signaling.   We defined positive coupling if any member of the subfamily scored LogRAi ≥ -1 and negative coupling if all of the members scored LogRAi < -1 (Figure 3A-B). ROC analysis gives AUC = 0.78 (Figure S4A) when considering high-confidence known coupling data and suggested a threshold of LogRAi ≥ -1.0 for defining true couplings.   The score associated to this interaction has a LogRAi ≥ -1.0.
  Evidence (PMID 37742189; Homo sapiens, HEK-293A cell; Subtype(s): Gq; Source: Bouvier, Martemyanov; Cell line: HEK293T (Bouvier, Martemyanov); % of 1' G protein subtype (GproteinDb merged): 98%): Here, we quantitatively measure the enzymatic activity of GPCRs in living cells and reveal the G protein selectivity of 124 GPCRs with the exact rank order of their G protein preference. Using this information, we establish a classification of GPCRs by functional selectivity, discover the existence of a G12/13-coupled receptor, G15-coupled receptors, and a variety of subclasses for Gi/o-, Gq-, and Gs-coupled receptors, culminating in development of the predictive algorithm of G protein selectivity.
  Evidence (PMID 35302493; Homo sapiens, HEK-293A cell; Subtype(s): Gq; Source: Bouvier, Martemyanov; Cell line: HEK293T (Bouvier, Martemyanov); % of 1' G protein subtype (GproteinDb merged): 98%): This study describes the development and validation of a genetically encoded ebBRET-based biosensor platform allowing live-cell mapping of GPCR-G protein coupling preferences covering 12 heterotrimeric G proteins. Profiling of 100 therapeutically relevant human GPCRs resulted in 1500 pathway-specific concentration-response curves and revealed a great diversity of coupling profiles ranging from exquisite selectivity to broad promiscuity.In our dataset, which is the first using unmodified GPCRs and Gα proteins (except for Gs), 29% of the receptors coupled to only one family, whereas others displayed more promiscuity by coupling to 2, 3, or 4 families (36%, 25%, and 10%, respectively).

CHRM3 (Muscarinic acetylcholine receptor M3) up-regulates the activity of [this protein] by binding.
  Evidence (PMID 37742189; Homo sapiens, HEK-293A cell; Subtype(s): Gq; Source: Bouvier, Lambert, Martemyanov; Cell line: HEK293T (Bouvier, Martemyanov); HEK293 (Lambert); % of 1' G protein subtype (GproteinDb merged): 98%): Here, we quantitatively measure the enzymatic activity of GPCRs in living cells and reveal the G protein selectivity of 124 GPCRs with the exact rank order of their G protein preference. Using this information, we establish a classification of GPCRs by functional selectivity, discover the existence of a G12/13-coupled receptor, G15-coupled receptors, and a variety of subclasses for Gi/o-, Gq-, and Gs-coupled receptors, culminating in development of the predictive algorithm of G protein selectivity.
  Evidence (PMID 31160049; Homo sapiens, HEK-293A cell; GPCR-Ga dataset): Here we systematically quantified ligand-induced interactions between 148 GPCRs and all 11 unique G alpha subunit C-termini. For each receptor, we probed chimeric G alpha subunit activation via a transforming growth factor-alpha (TGF alpha) shedding response in HEK293 cells lacking endogenous Gq/11- and G12/13- signaling.   We defined positive coupling if any member of the subfamily scored LogRAi ≥ -1 and negative coupling if all of the members scored LogRAi < -1 (Figure 3A-B). ROC analysis gives AUC = 0.78 (Figure S4A) when considering high-confidence known coupling data and suggested a threshold of LogRAi ≥ -1.0 for defining true couplings.   The score associated to this interaction has a LogRAi ≥ -1.0.
  Evidence (PMID 31142646; Homo sapiens, HEK-293A cell; Subtype(s): Gi1; Source: Lambert; Cell line: HEK293 (Lambert); % of 1' G protein subtype (GproteinDb merged): 100%): Here, we directly assess coupling between 14 representative GPCRs and 16 Gα subunits, including one wild-type Gα subunit from each of the four families and 12 chimeras with exchanged C termini. We use a sensitive bioluminescence resonance energy transfer (BRET) assay that provides control over both ligand and nucleotide binding, and allows direct comparison across G protein families. We find that the Gs- and Gq-coupled receptors we studied are relatively promiscuous and always couple to some extent to Gi1 heterotrimers. In contrast, Gi-coupled receptors are more selective. Our results with Gα subunit chimeras show that the Gα C terminus is important for coupling selectivity, but no more so than the Gα subunit core.
  Evidence (PMID 35302493; Homo sapiens, HEK-293A cell; Subtype(s): Gq; Source: Bouvier, Lambert, Martemyanov; Cell line: HEK293T (Bouvier, Martemyanov); HEK293 (Lambert); % of 1' G protein subtype (GproteinDb merged): 98%): This study describes the development and validation of a genetically encoded ebBRET-based biosensor platform allowing live-cell mapping of GPCR-G protein coupling preferences covering 12 heterotrimeric G proteins. Profiling of 100 therapeutically relevant human GPCRs resulted in 1500 pathway-specific concentration-response curves and revealed a great diversity of coupling profiles ranging from exquisite selectivity to broad promiscuity.In our dataset, which is the first using unmodified GPCRs and Gα proteins (except for Gs), 29% of the receptors coupled to only one family, whereas others displayed more promiscuity by coupling to 2, 3, or 4 families (36%, 25%, and 10%, respectively).

CHRM4 (Muscarinic acetylcholine receptor M4) up-regulates the activity of [this protein] by binding.
  Evidence (PMID 35302493; Homo sapiens, HEK-293A cell; Subtype(s): Gq; Source: Bouvier, Lambert; Cell line: HEK293T (Bouvier); HEK293 (Lambert); % of 1' G protein subtype (GproteinDb merged): 15%): This study describes the development and validation of a genetically encoded ebBRET-based biosensor platform allowing live-cell mapping of GPCR-G protein coupling preferences covering 12 heterotrimeric G proteins. Profiling of 100 therapeutically relevant human GPCRs resulted in 1500 pathway-specific concentration-response curves and revealed a great diversity of coupling profiles ranging from exquisite selectivity to broad promiscuity.In our dataset, which is the first using unmodified GPCRs and Gα proteins (except for Gs), 29% of the receptors coupled to only one family, whereas others displayed more promiscuity by coupling to 2, 3, or 4 families (36%, 25%, and 10%, respectively).

CHRM5 (Muscarinic acetylcholine receptor M5) up-regulates the activity of [this protein] by binding.
  Evidence (PMID 31160049; Homo sapiens, HEK-293A cell; GPCR-Ga dataset): Here we systematically quantified ligand-induced interactions between 148 GPCRs and all 11 unique G alpha subunit C-termini. For each receptor, we probed chimeric G alpha subunit activation via a transforming growth factor-alpha (TGF alpha) shedding response in HEK293 cells lacking endogenous Gq/11- and G12/13- signaling.   We defined positive coupling if any member of the subfamily scored LogRAi ≥ -1 and negative coupling if all of the members scored LogRAi < -1 (Figure 3A-B). ROC analysis gives AUC = 0.78 (Figure S4A) when considering high-confidence known coupling data and suggested a threshold of LogRAi ≥ -1.0 for defining true couplings.   The score associated to this interaction has a LogRAi ≥ -1.0.
  Evidence (PMID 37742189; Homo sapiens, HEK-293A cell; Subtype(s): Gq; Source: Martemyanov; Cell line: HEK293T (Martemyanov); % of 1' G protein subtype (GproteinDb merged): 100%): Here, we quantitatively measure the enzymatic activity of GPCRs in living cells and reveal the G protein selectivity of 124 GPCRs with the exact rank order of their G protein preference. Using this information, we establish a classification of GPCRs by functional selectivity, discover the existence of a G12/13-coupled receptor, G15-coupled receptors, and a variety of subclasses for Gi/o-, Gq-, and Gs-coupled receptors, culminating in development of the predictive algorithm of G protein selectivity.

CRHR1 (Corticotropin-releasing hormone receptor 1) up-regulates the activity of [this protein] by binding.
  Evidence (PMID 22869609): Previous studies have indicated that CRHR could couple to multiple Galpha proteins including Gs, Gi, and Gq/11 and then go on to induce changes in AC activity and activation of PLC-beta3

CYSLTR1 (Cysteinyl leukotriene receptor 1) up-regulates the activity of [this protein] by binding.
  Evidence (PMID 35302493; Homo sapiens, HEK-293A cell; Subtype(s): Gq; Source: Bouvier; Cell line: HEK293T (Bouvier); % of 1' G protein subtype (GproteinDb merged): 85%): This study describes the development and validation of a genetically encoded ebBRET-based biosensor platform allowing live-cell mapping of GPCR-G protein coupling preferences covering 12 heterotrimeric G proteins. Profiling of 100 therapeutically relevant human GPCRs resulted in 1500 pathway-specific concentration-response curves and revealed a great diversity of coupling profiles ranging from exquisite selectivity to broad promiscuity.In our dataset, which is the first using unmodified GPCRs and Gα proteins (except for Gs), 29% of the receptors coupled to only one family, whereas others displayed more promiscuity by coupling to 2, 3, or 4 families (36%, 25%, and 10%, respectively).
  Evidence (PMID 31160049; Homo sapiens, HEK-293A cell; GPCR-Ga dataset): Here we systematically quantified ligand-induced interactions between 148 GPCRs and all 11 unique G alpha subunit C-termini. For each receptor, we probed chimeric G alpha subunit activation via a transforming growth factor-alpha (TGF alpha) shedding response in HEK293 cells lacking endogenous Gq/11- and G12/13- signaling.   We defined positive coupling if any member of the subfamily scored LogRAi ≥ -1 and negative coupling if all of the members scored LogRAi < -1 (Figure 3A-B). ROC analysis gives AUC = 0.78 (Figure S4A) when considering high-confidence known coupling data and suggested a threshold of LogRAi ≥ -1.0 for defining true couplings.   The score associated to this interaction has a LogRAi ≥ -1.0.

CYSLTR2 (Cysteinyl leukotriene receptor 2) up-regulates the activity of [this protein] by binding.
  Evidence (PMID 31160049; Homo sapiens, HEK-293A cell; GPCR-Ga dataset): Here we systematically quantified ligand-induced interactions between 148 GPCRs and all 11 unique G alpha subunit C-termini. For each receptor, we probed chimeric G alpha subunit activation via a transforming growth factor-alpha (TGF alpha) shedding response in HEK293 cells lacking endogenous Gq/11- and G12/13- signaling.   We defined positive coupling if any member of the subfamily scored LogRAi ≥ -1 and negative coupling if all of the members scored LogRAi < -1 (Figure 3A-B). ROC analysis gives AUC = 0.78 (Figure S4A) when considering high-confidence known coupling data and suggested a threshold of LogRAi ≥ -1.0 for defining true couplings.   The score associated to this interaction has a LogRAi ≥ -1.0.
  Evidence (PMID 35302493; Homo sapiens, HEK-293A cell; Subtype(s): Gq; Source: Bouvier; Cell line: HEK293T (Bouvier); % of 1' G protein subtype (GproteinDb merged): 91%): This study describes the development and validation of a genetically encoded ebBRET-based biosensor platform allowing live-cell mapping of GPCR-G protein coupling preferences covering 12 heterotrimeric G proteins. Profiling of 100 therapeutically relevant human GPCRs resulted in 1500 pathway-specific concentration-response curves and revealed a great diversity of coupling profiles ranging from exquisite selectivity to broad promiscuity.In our dataset, which is the first using unmodified GPCRs and Gα proteins (except for Gs), 29% of the receptors coupled to only one family, whereas others displayed more promiscuity by coupling to 2, 3, or 4 families (36%, 25%, and 10%, respectively).

DRD1 (Dopamine receptor D1) up-regulates the activity of [this protein] by binding.
  Evidence (PMID 31160049; Homo sapiens, HEK-293A cell; GPCR-Ga dataset): Here we systematically quantified ligand-induced interactions between 148 GPCRs and all 11 unique G alpha subunit C-termini. For each receptor, we probed chimeric G alpha subunit activation via a transforming growth factor-alpha (TGF alpha) shedding response in HEK293 cells lacking endogenous Gq/11- and G12/13- signaling.   We defined positive coupling if any member of the subfamily scored LogRAi ≥ -1 and negative coupling if all of the members scored LogRAi < -1 (Figure 3A-B). ROC analysis gives AUC = 0.78 (Figure S4A) when considering high-confidence known coupling data and suggested a threshold of LogRAi ≥ -1.0 for defining true couplings.   The score associated to this interaction has a LogRAi ≥ -1.0.

DRD5 (Dopamine receptor D5) up-regulates the activity of [this protein] by binding.
  Evidence (PMID 31160049; Homo sapiens, HEK-293A cell; GPCR-Ga dataset): Here we systematically quantified ligand-induced interactions between 148 GPCRs and all 11 unique G alpha subunit C-termini. For each receptor, we probed chimeric G alpha subunit activation via a transforming growth factor-alpha (TGF alpha) shedding response in HEK293 cells lacking endogenous Gq/11- and G12/13- signaling.   We defined positive coupling if any member of the subfamily scored LogRAi ≥ -1 and negative coupling if all of the members scored LogRAi < -1 (Figure 3A-B). ROC analysis gives AUC = 0.78 (Figure S4A) when considering high-confidence known coupling data and suggested a threshold of LogRAi ≥ -1.0 for defining true couplings.   The score associated to this interaction has a LogRAi ≥ -1.0.

EDNRA (Endothelin-1 receptor) up-regulates the activity of [this protein] by binding.
  Evidence (PMID 31160049; Homo sapiens, HEK-293A cell; GPCR-Ga dataset): Here we systematically quantified ligand-induced interactions between 148 GPCRs and all 11 unique G alpha subunit C-termini. For each receptor, we probed chimeric G alpha subunit activation via a transforming growth factor-alpha (TGF alpha) shedding response in HEK293 cells lacking endogenous Gq/11- and G12/13- signaling.   We defined positive coupling if any member of the subfamily scored LogRAi ≥ -1 and negative coupling if all of the members scored LogRAi < -1 (Figure 3A-B). ROC analysis gives AUC = 0.78 (Figure S4A) when considering high-confidence known coupling data and suggested a threshold of LogRAi ≥ -1.0 for defining true couplings.   The score associated to this interaction has a LogRAi ≥ -1.0.
  Evidence (PMID 35302493; Homo sapiens, HEK-293A cell; Subtype(s): Gq; Source: Bouvier, Lambert, Martemyanov; Cell line: HEK293T (Bouvier, Martemyanov); HEK293 (Lambert); % of 1' G protein subtype (GproteinDb merged): 56%): This study describes the development and validation of a genetically encoded ebBRET-based biosensor platform allowing live-cell mapping of GPCR-G protein coupling preferences covering 12 heterotrimeric G proteins. Profiling of 100 therapeutically relevant human GPCRs resulted in 1500 pathway-specific concentration-response curves and revealed a great diversity of coupling profiles ranging from exquisite selectivity to broad promiscuity.In our dataset, which is the first using unmodified GPCRs and Gα proteins (except for Gs), 29% of the receptors coupled to only one family, whereas others displayed more promiscuity by coupling to 2, 3, or 4 families (36%, 25%, and 10%, respectively).
  Evidence (PMID 31142646; Homo sapiens, HEK-293A cell; Subtype(s): Gi1; Source: Bouvier, Lambert; Cell line: HEK293T (Bouvier); HEK293 (Lambert); % of 1' G protein subtype (GproteinDb merged): 42%): Here, we directly assess coupling between 14 representative GPCRs and 16 Gα subunits, including one wild-type Gα subunit from each of the four families and 12 chimeras with exchanged C termini. We use a sensitive bioluminescence resonance energy transfer (BRET) assay that provides control over both ligand and nucleotide binding, and allows direct comparison across G protein families. We find that the Gs- and Gq-coupled receptors we studied are relatively promiscuous and always couple to some extent to Gi1 heterotrimers. In contrast, Gi-coupled receptors are more selective. Our results with Gα subunit chimeras show that the Gα C terminus is important for coupling selectivity, but no more so than the Gα subunit core.
  Evidence (PMID 37742189; Homo sapiens, HEK-293A cell; Subtype(s): Gq; Source: Bouvier, Lambert, Martemyanov; Cell line: HEK293T (Bouvier, Martemyanov); HEK293 (Lambert); % of 1' G protein subtype (GproteinDb merged): 56%): Here, we quantitatively measure the enzymatic activity of GPCRs in living cells and reveal the G protein selectivity of 124 GPCRs with the exact rank order of their G protein preference. Using this information, we establish a classification of GPCRs by functional selectivity, discover the existence of a G12/13-coupled receptor, G15-coupled receptors, and a variety of subclasses for Gi/o-, Gq-, and Gs-coupled receptors, culminating in development of the predictive algorithm of G protein selectivity.

EDNRA (Endothelin-1 receptor) up-regulates [this protein] by binding.
  Evidence (PMID 15475516; Homo sapiens, muscle, smooth muscle): The response to endothelin-1 (et-1) consisted of two phases in both cell types. The initial, transient phase of contraction and phosphorylation of 20-kda myosin light chain (mlc20) was mediated additively by eta and etb receptors and initiated by galphaq-, ca2+/calmodulin-dependent activation of mlc kinase.

EDNRB (Endothelin receptor type B) up-regulates the activity of [this protein] by binding.
  Evidence (PMID 37742189; Homo sapiens, HEK-293A cell; Subtype(s): Gq; Source: Lambert, Martemyanov; Cell line: HEK293 (Lambert); HEK293T (Martemyanov); % of 1' G protein subtype (GproteinDb merged): 26%): Here, we quantitatively measure the enzymatic activity of GPCRs in living cells and reveal the G protein selectivity of 124 GPCRs with the exact rank order of their G protein preference. Using this information, we establish a classification of GPCRs by functional selectivity, discover the existence of a G12/13-coupled receptor, G15-coupled receptors, and a variety of subclasses for Gi/o-, Gq-, and Gs-coupled receptors, culminating in development of the predictive algorithm of G protein selectivity.
  Evidence (PMID 31160049; Homo sapiens, HEK-293A cell; GPCR-Ga dataset): Here we systematically quantified ligand-induced interactions between 148 GPCRs and all 11 unique G alpha subunit C-termini. For each receptor, we probed chimeric G alpha subunit activation via a transforming growth factor-alpha (TGF alpha) shedding response in HEK293 cells lacking endogenous Gq/11- and G12/13- signaling.   We defined positive coupling if any member of the subfamily scored LogRAi ≥ -1 and negative coupling if all of the members scored LogRAi < -1 (Figure 3A-B). ROC analysis gives AUC = 0.78 (Figure S4A) when considering high-confidence known coupling data and suggested a threshold of LogRAi ≥ -1.0 for defining true couplings.   The score associated to this interaction has a LogRAi ≥ -1.0.

Regulated entity: GNAQ (part 1 of 3)
Identifier: P50148
Protein name: Guanine nucleotide-binding protein G(q) subunit alpha